Organism: Saccharomyces cerevisiae S288C
Source: YHTP2008, clusters from affinity purification and mass spectrometry

Subunits:
1. ARD1
2. NAT1
3. NAT5

Related known complex: Protein N-acetyltransferase complex

Complex: High-throughput cluster 171